Pathway: acetyl-CoA biosynthesis
Organism: Haemophilus influenzae (strain PittEE)

Class: Metabolic intermediate biosynthesis

Sub-pathway: acetyl-CoA from acetate
Step 1 of 2: Acetate kinase, gene ackA (CGSHiEE_06020), UniProt A5UCQ6, EC 2.7.2.1
  acetate + ATP = acetyl phosphate + ADP [RHEA:11352]
  Cofactors: Mg(2+), Mn(2+)
  Location: Cytoplasm
  Evidence for the pathway: by sequence model
